Reaction: NADP(+) (MNXM5) + (3R)-3-Hydroxyoctadecanoyl-[acyl-carrier protein] (MNXM735182) = 3-Oxostearoyl-[acp] (MNXM725970) + NADPH (MNXM738702)
Not balanced or not checked.
Compounds:
- NADP(+) (MNXM5; chebi:58349), C21H25N7O17P3, charge -3, SMILES NC(=O)C1=CC=C[N+]([C@@H]2O[C@H](COP(=O)([O-])OP(=O)([O-])OC[C@H]3O[C@@H](N4C=NC5=C4N=CN=C5N)[C@H](OP(=O)([O-])[O-])[C@@H]3O)[C@@H](O)[C@H]2O)=C1
- (3R)-3-Hydroxyoctadecanoyl-[acyl-carrier protein] (MNXM735182; keggC:C16220), C18H35O2S*, charge 0, SMILES [*]SC(=O)C[C@H](O)CCCCCCCCCCCCCCC
- 3-Oxostearoyl-[acp] (MNXM725970; seedM:cpd14938)
- NADPH (MNXM738702; chebi:57783), C21H26N7O17P3, charge -4, SMILES NC(=O)C1=CN([C@@H]2O[C@H](COP(=O)([O-])OP(=O)([O-])OC[C@H]3O[C@@H](N4C=NC5=C4N=CN=C5N)[C@H](OP(=O)([O-])[O-])[C@@H]3O)[C@@H](O)[C@H]2O)C=CC1

The same reaction in each source database:
- ModelSEED: NADPH + H+ + 3-Oxostearoyl-[acp] = NADP + 3-Hydroxystearoyl-[acp]

Names: R07763; 3-oxoacyl-[acyl-carrier-protein] reductase; 3oxoacyl-acp reductase (c18:0); Mitochondrial 3-oxoacyl-[acyl-carrier-protein] reductase; OAR1_8
EC numbers: 1.1.1.100 (3-oxoacyl-[acyl-carrier-protein] reductase)
Source identifiers: ModelSEED rxn07577, ModelSEED rxn30175
MetaNetX MNXR135634
